Curated chemical-gene interactions, Comparative Toxicogenomics Database
Organism: Chlorocebus sabaeus

Effects on cell and tissue processes:
- the compound results in decreased cellular response to gamma radiation, in Kidney, Epithelial Cells, Cell Line, Transformed (PMID 38894622)
- N-(4-methoxybenzyl)-N'-(5-nitro-1,3-thiazol-2-yl)urea affects the reaction [the compound results in decreased cellular response to gamma radiation], in Kidney, Epithelial Cells, Cell Line, Transformed (PMID 38894622)

Compound: Gallic Acid (MeSH D005707)
